ER_Stress_stable (SBML model, repository COVID-19-Causal-Reasoning/CovidPathways) (part 1 of 2)

Organism: Homo sapiens


Species
- EIF2-P:GDP_complex: symbol path_0_csa33; levels 0-1
- TRAF2:ERN1_complex: symbol path_0_csa6; levels 0-1
- SIGMAR1:ITPR3_complex: symbol path_1_csa14; levels 0-1
- EIF2:GDP:Met-tRNA_complex: symbol path_0_csa7; levels 0-1
- BAX:ERN1_complex: symbol path_0_csa20; levels 0-1; fixed
- ITPR3:HSPA9:VDAC1_complex: symbol path_1_csa2; levels 0-1; fixed
- CASP8:FADD:MAP1LC3A:SQSTM1:ATG5_complex: symbol path_0_csa26; levels 0-1
- ERN1:Unfolded_space_protein_complex: symbol path_0_csa2; levels 0-1
- EIF2S3:GDP_complex: symbol path_0_csa31; levels 0-1; fixed
- SIGMAR1:HSPA5_complex: symbol path_1_csa13; levels 0-1
- VAPB:RMDN3_complex: symbol path_1_csa5; levels 0-1
- EIF2B_complex: symbol path_0_csa34; levels 0-1; fixed
- Ternary_space_Complex_complex: symbol path_0_csa8; levels 0-1
- PACS2-ADAM17_space_interaction_complex: symbol path_1_csa18; levels 0-1
- BAK1:ERN1_complex: symbol path_0_csa19; levels 0-1; fixed
- FIS1:BCAP31_complex: symbol path_1_csa1; levels 0-1
- MFN2:MFN2_complex: symbol path_1_csa17; levels 0-1
- GCN2:ATP_complex: symbol path_0_csa35; levels 0-1; fixed
- ERN1:BBC3_complex: symbol path_0_csa51; levels 0-1
- CASP8:CASP8-ubq:FADD_complex: symbol path_0_csa25; levels 0-1; fixed
- EIF2:GDP_complex: symbol path_0_csa30; levels 0-1
- MFN1:MFN2_complex: symbol path_1_csa4; levels 0-1
- MCU:MICU1:MICU2:SMDT1_complex: symbol path_1_csa16; levels 0-1
- ERN1:BCL2L11_complex: symbol path_0_csa50; levels 0-1
- ATF6:HSPA5_complex: symbol path_0_csa1; levels 0-1; fixed
- CAPN1:Ca2+_complex: symbol path_0_csa56; levels 0-1
- EIF2AK3:EIF2AK3_complex: symbol path_0_csa21; levels 0-1
- Mitochondrial_space_calcium_space_uniporter_space_complex_complex: symbol path_1_csa6; levels 0-1
- ACE2:Spike_complex: symbol csa29; levels 0-1
- ACE2-SARS-CoV interaction_complex: symbol csa31; levels 0-1; UniProt P59594 S
- PPP1R15A_rna: symbol path_0_sa108; levels 0-1; hgnc PPP1R15A
- release_space_of_space_ER_space_Ca2+_phenotype: symbol path_0_sa132; levels 0-1; GO:0032471
- ATF6_Golgi: symbol path_0_sa57; levels 0-1; hgnc ATF6
- DDIT3_phosphorylated_Cytoplasm: symbol path_0_sa630; levels 0-1; hgnc DDIT3
- BAK1: symbol path_0_sa459; levels 0-1; fixed; hgnc BAK1
- CASP9: symbol path_0_sa598; levels 0-1; fixed; hgnc CSAP9
- TRAF2_Cytoplasm: symbol path_0_sa204; levels 0-1; fixed; hgnc TRAF2
- Ca2+space_ER_space_depletion_phenotype: symbol path_1_sa60; levels 0-1; fixed; GO:0032471
- endoplasmic_space_reticulum_space_organization_phenotype: symbol path_1_sa109; levels 0-1; GO:0007029
- FIS1: symbol path_1_sa158; levels 0-1; fixed; hgnc 21689
- HSPA5_Endoplasmic_Reticulum: symbol path_0_sa4; levels 0-1; hgnc 5238
- TRAF2_Cytoplasm: symbol path_0_sa119; levels 0-1; fixed; hgnc TRAF2
- ITPR_Endoplasmic_Reticulum: symbol path_0_sa583; levels 0-1; hgnc ITPR1; hgnc ITPR3; hgnc ITPR2
- SQSTM1_space_: symbol path_0_sa238; levels 0-1; fixed; hgnc SQSTM1
- GTP_simple_molecule_Cytoplasm: symbol path_0_sa95; levels 0-1; CHEBI:57600
- DDIT3_phosphorylated_Cytoplasm: symbol path_0_sa46; levels 0-1; hgnc DDIT3
- ITPR3: symbol path_1_sa88; levels 0-1; fixed; hgnc 6182
- HSPA5_Endoplasmic_Reticulum: symbol path_1_sa87; levels 0-1; hgnc 5238
- SIGMAR1_Endoplasmic_Reticulum: symbol path_1_sa82; levels 0-1; fixed; hgnc 8157
- HSPA5_rna: symbol path_1_sa149; levels 0-1; hgnc HSPA5
- UPR_phenotype: symbol path_0_sa36; levels 0-1; GO:0006986
- MFN2_gene: symbol path_1_sa122; levels 0-1; fixed; hgnc MFN2
- Ca2+space_mitochondrial_space_concentration_phenotype: symbol path_1_sa150; levels 0-1; GO:0051561
- mitochondrial_space_fission_phenotype: symbol path_1_sa169; levels 0-1; GO:0000266
- TRAF2_Cytoplasm: symbol path_0_sa118; levels 0-1; hgnc TRAF2
- ER_space_Stress_phenotype: symbol path_0_sa58; levels 0-1; GO:0034976
- ATF6_Endoplasmic_Reticulum: symbol path_0_sa3; levels 0-1; hgnc ATF6
- DNAJC3_Cytoplasm: symbol path_0_sa624; levels 0-1; fixed; hgnc DNAJC3
- DDIT3_rna: symbol path_0_sa71; levels 0-1; hgnc DDIT3
- ATF4_rna: symbol path_0_sa106; levels 0-1; hgnc ATF4
- BCL2L11_Cytoplasm: symbol path_0_sa433; levels 0-1; hgnc BCL2L11
- TRIB3_rna: symbol path_0_sa485; levels 0-1; hgnc TRIB3
- BCL2L1: symbol path_0_sa153; levels 0-1; fixed; hgnc BCL2L1
- Ca2+_ion_mitochondrion_outer_space_membrane: symbol path_1_sa55; levels 0-1; CHEBI:29108
- ERO1A_Endoplasmic_Reticulum: symbol path_0_sa625; levels 0-1; fixed; hgnc ERO1A
- BCL2L11_Endoplasmic_Reticulum: symbol path_0_sa475; levels 0-1; fixed; hgnc BCL2L11
- EIF2S1: symbol path_0_sa90; levels 0-1; hgnc EIF2S1
- BAX_Endoplasmic_Reticulum: symbol path_0_sa458; levels 0-1; fixed; hgnc BAX
- GTP_simple_molecule_Cytoplasm: symbol path_0_sa102; levels 0-1; fixed; CHEBI:57600
- ERO1A_gene: symbol path_0_sa122; levels 0-1; fixed; hgnc ERO1A
- PPP2CA: symbol path_0_sa603; levels 0-1; fixed; hgnc PPP2CA
- EIF2S2: symbol path_0_sa88; levels 0-1; fixed; hgnc EIF2S2
- cleaved~CASP9: symbol path_0_sa599; levels 0-1; hgnc CASP9
- ERO1A_Endoplasmic_Reticulum: symbol path_0_sa212; levels 0-1; hgnc ERO1A
- autophagy_phenotype: symbol path_1_sa152; levels 0-1; GO:0006914
- MCU: symbol path_1_sa34; levels 0-1; fixed; hgnc 23526
- PPP1R15A: symbol path_0_sa107; levels 0-1; hgnc PPP1R15A
- mitochondria_space_fragmentation_phenotype: symbol path_1_sa154; levels 0-1; GO:0043653
- mitochondrial_space_outer_space_membrane_space_depolarization_phenotype: symbol path_1_sa159; levels 0-1; GO:0051882
- CAPN1: symbol path_0_sa602; levels 0-1; fixed; hgnc CAPN1
- SIGMAR1_MAM (mito-associated ER membrane): symbol path_1_sa86; levels 0-1; hgnc 8157
- Unfolded_space_protein_Endoplasmic_Reticulum: symbol path_0_sa203; levels 0-1; fixed
- DDIT3_gene: symbol path_0_sa70; levels 0-1; fixed; hgnc DDIT3
- XBP1_rna: symbol path_0_sa206; levels 0-1; hgnc XBP1
- XBP1_gene: symbol path_0_sa28; levels 0-1; fixed; hgnc XBP1
- accumulation_space_of_space_misfolded_space_protein_space_in_space_ER_phenotype: symbol path_0_sa336; levels 0-1; GO:0006986
- BCL2_rna: symbol path_0_sa54; levels 0-1; hgnc BCL2
- hyperoxidation_phenotype: symbol path_0_sa211; levels 0-1; GO:0018158
- MAP3K4: symbol path_0_sa144; levels 0-1; fixed; hgnc MAP3K4
- ERN1_Endoplasmic_Reticulum: symbol path_0_sa1; levels 0-1; fixed; hgnc ERN1
- VAPB: symbol path_1_sa147; levels 0-1; fixed; hgnc 12649
- protein_space_ubiquitination_space_and_space_destruction_phenotype: symbol path_0_sa16; levels 0-1; GO:0006511
- CDK5_Cytoplasm: symbol path_0_sa147; levels 0-1; fixed; hgnc CDK5
- MAPK14_phosphorylated_Cytoplasm: symbol path_0_sa43; levels 0-1; hgnc MAPK14
- ERO1A_Cytoplasm: symbol path_0_sa121; levels 0-1; hgnc ERO1A
- Cell_space_survival_phenotype: symbol path_0_sa135; levels 0-1; GO:0043066
- unfolded_space_protein_space_response_space_(UPR)_phenotype: symbol path_1_sa120; levels 0-1; GO:0030968
- EIF2AK2_Cytoplasm: symbol path_0_sa210; levels 0-1; hgnc EIF2AK2
- EIF2AK2_Cytoplasm: symbol path_0_sa287; levels 0-1; fixed; hgnc EIF2AK2
- Ca2+_ion_mitochondrion_inner_space_membrane: symbol path_1_sa64; levels 0-1; CHEBI:29108
- ATG5: symbol path_0_sa241; levels 0-1; fixed; hgnc ATG5
- MBTPS1: symbol path_0_sa60; levels 0-1; fixed; hgnc MBTPS1
- EIF2AK3: symbol path_0_sa2; levels 0-1; fixed; hgnc EIF2AK3
- BAX_phosphorylated: symbol path_0_sa127; levels 0-1; hgnc BAX
- retrograde_space_transport_space_from_space_ER_space_to_space_cytosol_phenotype: symbol path_0_sa15; levels 0-1; GO:0030970
- SMDT1: symbol path_1_sa35; levels 0-1; fixed; hgnc 25055
- DNAJC3_gene: symbol path_0_sa516; levels 0-1; fixed; hgnc DNAJC3
- TRIB3_gene: symbol path_0_sa484; levels 0-1; fixed; hgnc TRIB3
- Unfolded_space_protein_Endoplasmic_Reticulum: symbol path_0_sa618; levels 0-1; fixed
- MAPK8_phosphorylated: symbol path_0_sa41; levels 0-1; hgnc MAPK8
- XBP1_Cytoplasm: symbol path_0_sa626; levels 0-1; fixed; hgnc XBP1
- MCU2: symbol path_1_sa33; levels 0-1; fixed; hgnc 31830
- Met-tRNA_rna: symbol path_0_sa293; levels 0-1; fixed; hgnc 34779
- Translation_space_initiation_phenotype: symbol path_0_sa96; levels 0-1; GO:0006412
- BID_phosphorylated: symbol path_0_sa436; levels 0-1; hgnc BID
- ATF6_Golgi: symbol path_0_sa64; levels 0-1; hgnc ATF6
- TRIB3_Cytoplasm: symbol path_0_sa486; levels 0-1; hgnc TRIB3
- BBC3: symbol path_0_sa476; levels 0-1; fixed; hgnc BBC3
- MAPK14_phosphorylated_Cytoplasm: symbol path_0_sa620; levels 0-1; fixed; hgnc MAPK14
- CDK5_Cytoplasm: symbol path_0_sa146; levels 0-1; hgnc CDK5
- BCL2_gene: symbol path_0_sa55; levels 0-1; fixed; hgnc BCL2
- BAX_Cytoplasm: symbol path_0_sa126; levels 0-1; fixed; hgnc BAX
- DNAJC3_Cytoplasm: symbol path_0_sa515; levels 0-1; hgnc DNAJC3
- cleaved~CASP4: symbol path_0_sa595; levels 0-1; hgnc CASP4
- MAP3K5: symbol path_0_sa38; levels 0-1; fixed; hgnc MAP3K5
- MAPK14: symbol path_0_sa42; levels 0-1; fixed; hgnc MAPK14
- ER_space_stress_phenotype: symbol path_1_sa69; levels 0-1; GO:0034976
- CASP4: symbol path_0_sa594; levels 0-1; fixed; hgnc CASP4
- HYOU1: symbol path_0_sa606; levels 0-1; hgnc HYOU1
- ERN1_Endoplasmic_Reticulum: symbol path_0_sa617; levels 0-1; fixed; hgnc ERN1
- MFN2_mitochondrion_outer_space_membrane: symbol path_1_sa153; levels 0-1; fixed; hgnc 16877
- cleaved~CASP3: symbol path_0_sa597; levels 0-1; hgnc CASP3
- EIF2S1_phosphorylated: symbol path_0_sa87; levels 0-1; hgnc EIF2S1
- ATF4_gene: symbol path_0_sa105; levels 0-1; fixed; hgnc ATF4
- BID: symbol path_0_sa435; levels 0-1; fixed; hgnc BID
- MAP1LC3A: symbol path_0_sa239; levels 0-1; fixed; hgnc MAP1LC3A
- mitochondrion-endoplasmic_space_reticulum_space_membrane_space_tethering_space__phenotype: symbol path_1_sa97; levels 0-1; GO:1990456
- Ca2+_ion_Endoplasmic_Reticulum: symbol path_0_sa163; levels 0-1; fixed; CHEBI:29108
- AP-1_phosphorylated_phosphorylated: symbol path_0_sa261; levels 0-1; hgnc JUNB; hgnc FOSL1; hgnc FOSL2; hgnc JUND; hgnc JUN; hgnc FOSB; hgnc FOS
- MBTPS2: symbol path_0_sa61; levels 0-1; fixed; hgnc MBTPS2
- Persistant_space_ER_space_Stress_phenotype_Cytoplasm: symbol path_0_sa633; levels 0-1; fixed; GO:0034976
- GDP_simple_molecule_Cytoplasm: symbol path_0_sa100; levels 0-1; CHEBI:65180
- PACS2_Endoplasmic_Reticulum: symbol path_1_sa3; levels 0-1; fixed; hgnc 23794
- Ca2+_ion_Cytoplasm: symbol path_0_sa164; levels 0-1; CHEBI:29108
- p20: symbol path_1_sa166; levels 0-1; hgnc BCAP31
- BCL2: symbol path_0_sa152; levels 0-1; fixed; hgnc BCL2
- HYOU1_gene: symbol path_0_sa605; levels 0-1; fixed; hgnc HYOU1
- ATF4: symbol path_0_sa104; levels 0-1; hgnc ATF4
- MAP3K5_phosphorylated: symbol path_0_sa39; levels 0-1; hgnc MAP3K5
- Apoptosis_phenotype_Endoplasmic_Reticulum: symbol path_1_sa110; levels 0-1; GO:0006915
- MFN1: symbol path_1_sa99; levels 0-1; fixed; hgnc 1826
- CASP3: symbol path_0_sa596; levels 0-1; fixed; hgnc CASP3
- DNAJC3_rna: symbol path_0_sa517; levels 0-1; hgnc DNAJC3
- DDIT3_Cytoplasm: symbol path_0_sa629; levels 0-1; fixed; hgnc DDIT3
- ATF6_Golgi: symbol path_0_sa62; levels 0-1; hgnc ATF6
- MFN2_Endoplasmic_Reticulum: symbol path_1_sa98; levels 0-1; hgnc 16877
- ADAM17_Cytoplasm: symbol path_1_sa171; levels 0-1; hgnc HGNC:195
- ERAD_phenotype: symbol path_0_sa37; levels 0-1; GO:0036503
- MFN2_rna: symbol path_1_sa148; levels 0-1; hgnc MFN2
- RMDN3: symbol path_1_sa146; levels 0-1; fixed; hgnc 25550
- AP-1: symbol path_0_sa260; levels 0-1; fixed; hgnc JUNB; hgnc FOSL1; hgnc FOSL2; hgnc JUND; hgnc JUN; hgnc FOSB; hgnc FOS
- PPP1R15A_gene: symbol path_0_sa109; levels 0-1; fixed; hgnc PPP1R15A
- presence_space_of_space_dsRNA_phenotype: symbol path_0_sa288; levels 0-1; fixed; GO:0071359
- Apoptosis_phenotype_Cytoplasm: symbol path_0_sa44; levels 0-1; GO:0006921
- ITPR_Endoplasmic_Reticulum: symbol path_0_sa582; levels 0-1; fixed; hgnc ITPR1; hgnc ITPR3; hgnc ITPR2
- mitochondrial_space_calcium_space_ion_space_transmembrane_space_transport_phenotype: symbol path_1_sa31; levels 0-1; GO:0006851
- ADAM17_early_space_endosome: symbol path_1_sa174; levels 0-1; fixed; hgnc 195
- Persistant_space_ER_space_Stress_phenotype_Endoplasmic_Reticulum: symbol path_0_sa231; levels 0-1; GO:0034976
- GDP_simple_molecule_Cytoplasm: symbol path_0_sa103; levels 0-1; fixed; CHEBI:65180
- HSPA5_gene: symbol path_1_sa125; levels 0-1; fixed; hgnc HSPA5
- DDIT3_Cytoplasm: symbol path_0_sa69; levels 0-1; hgnc DDIT3
- TMBIM6: symbol path_0_sa487; levels 0-1; fixed; hgnc TMBIM6
- PACS2_early_space_endosome: symbol path_1_sa175; levels 0-1; fixed; hgnc 23794
- XBP1_Cytoplasm: symbol path_0_sa627; levels 0-1; fixed; hgnc XBP1
- TRIM13: symbol path_0_sa254; levels 0-1; fixed; hgnc TRIM13
- BCAP31: symbol path_1_sa156; levels 0-1; fixed; hgnc 16695
- Unfolded_space_protein_Endoplasmic_Reticulum: symbol path_0_sa5; levels 0-1; fixed
- MAPK8: symbol path_0_sa40; levels 0-1; fixed; hgnc MAPK8
- high_space_Ca2+space_cytosolic_space_concentration_phenotype: symbol path_0_sa259; levels 0-1; GO:1902656
- XBP1_Cytoplasm: symbol path_0_sa26; levels 0-1; hgnc XBP1
- ATF6_Nucleus: symbol path_0_sa65; levels 0-1; hgnc ATF6
- endoplasmic_space_reticulum_space_calcium_space_ion_space_homeostasis_phenotype: symbol path_1_sa143; levels 0-1; GO:0032469
- MAP3K4_phosphorylated: symbol path_0_sa145; levels 0-1; hgnc MAP3K4
- Ca2+_ion_Endoplasmic_Reticulum: symbol path_1_sa54; levels 0-1; fixed; CHEBI:29108
- Ca2+space_cytosolic_space_concentration_phenotype: symbol path_1_sa151; levels 0-1; GO:0007204
- HYOU1_rna: symbol path_0_sa604; levels 0-1; hgnc HYOU1
- BCL2L11_phosphorylated: symbol path_0_sa434; levels 0-1; hgnc BCL2L11
- EIF2AK1: symbol path_0_sa290; levels 0-1; fixed; hgnc EIF2AK1
- Ca2+_ion_mitochondrion_outer_space_membrane: symbol path_1_sa63; levels 0-1; fixed; CHEBI:29108
- MCU1: symbol path_1_sa32; levels 0-1; fixed; hgnc 1530
- ACE2: symbol path_1_sa145; levels 0-1; fixed; hgnc HGNC:13557
- RYR1: symbol path_0_sa494; levels 0-1; fixed; hgnc RYR1
- ERO1A_rna: symbol path_0_sa123; levels 0-1; hgnc ERO1A
- TRIB3_Cytoplasm: symbol sa257; levels 0-1; fixed; hgnc TRIB3
- ACE2,_space_membrane-bound: symbol path_1_sa178; levels 0-1; hgnc ACE2
- viral entry into host cell_phenotype: symbol sa271; levels 0-1; GO:0046718
- ACE2_rna: symbol sa278; levels 0-1
- viral RNA genome replication_phenotype: symbol sa280; levels 0-1; GO:0039694

Logical rules
- EIF2-P:GDP_complex: level 1 if path_0_sa87 = 1 and path_0_sa88 = 1 and path_0_csa31 = 1; otherwise 0
   inputs: EIF2S1_phosphorylated (activates), EIF2S2 (activates), EIF2S3:GDP_complex (activates)
   PMID 23850759, PMID 12667446, PMID 12601012
- TRAF2:ERN1_complex: level 1 if (path_0_csa19 = 1 or path_0_csa20 = 1 or path_0_sa458 = 1 or path_0_sa459 = 1) and path_0_csa2 = 1 and path_0_sa204 = 1 and path_0_sa152 = 0 and path_0_sa153 = 0 and path_0_sa231 = 0; otherwise 0
   inputs: ERN1:Unfolded_space_protein_complex (activates), TRAF2_Cytoplasm (path_0_sa204) (activates), BAK1:ERN1_complex (activates), BAX:ERN1_complex (activates), BCL2 (inhibits), BCL2L1 (inhibits), Persistant_space_ER_space_Stress_phenotype_Endoplasmic_Reticulum (inhibits), BAX_Endoplasmic_Reticulum (activates), BAK1 (activates)
   PMID 30773986, PMID 23850759, PMID 26587781, PMID 23430059
- SIGMAR1:ITPR3_complex: level 1 if (path_1_sa69 = 1 or path_1_sa60 = 1) and path_1_sa86 = 1 and path_1_sa88 = 1; otherwise 0
   inputs: SIGMAR1_MAM (mito-associated ER membrane) (activates), ITPR3 (activates), ER_space_stress_phenotype (activates), Ca2+space_ER_space_depletion_phenotype (activates)
   PMID 30590907, PMID 17981125
   Under continuous ER Ca2+ depletion, Sig-1R was triggered to dissociate from BiP to bind IP3R3 (=ITPR3) and redistribute from MAM to the entire ER network (PMID:17981125). When ER is under stress or when ER Ca2+ is depleted, SigR1 switches its interacting partner from BiP (=HSPA5=GRP78) to IP3R (=ITPR3). This process protects IP3R from degradation, resulting in restoration of Ca2+ transfer from the ER to mitochondria.(PMID:30590907)
- EIF2:GDP:Met-tRNA_complex: level 1 if path_0_sa293 = 1 and path_0_csa30 = 1 or path_0_csa8 = 1 and path_0_sa103 = 1; otherwise 0
   inputs: Met-tRNA_rna (activates), EIF2:GDP_complex (activates), Ternary_space_Complex_complex (activates), GDP_simple_molecule_Cytoplasm (path_0_sa103) (activates)
   PMID 23850759, PMID 12667446, PMID 23850759
- CASP8:FADD:MAP1LC3A:SQSTM1:ATG5_complex: level 1 if (path_0_sa254 = 1 or path_0_sa231 = 1) and path_0_csa25 = 1 and path_0_sa238 = 1 and path_0_sa239 = 1 and path_0_sa241 = 1; otherwise 0
   inputs: CASP8:CASP8-ubq:FADD_complex (activates), SQSTM1_space_ (activates), MAP1LC3A (activates), ATG5 (activates), TRIM13 (activates), Persistant_space_ER_space_Stress_phenotype_Endoplasmic_Reticulum (activates)
   PMID 17991856
- ERN1:Unfolded_space_protein_complex: level 1 if path_0_sa1 = 1 and path_0_sa203 = 1; otherwise 0
   inputs: ERN1_Endoplasmic_Reticulum (path_0_sa1) (activates), Unfolded_space_protein_Endoplasmic_Reticulum (path_0_sa203) (activates)
   PMID 30773986, PMID 23850759, PMID 26587781, PMID 23430059
- SIGMAR1:HSPA5_complex: level 1 if path_1_sa87 = 1 and path_1_sa82 = 1; otherwise 0
   inputs: HSPA5_Endoplasmic_Reticulum (path_1_sa87) (activates), SIGMAR1_Endoplasmic_Reticulum (activates)
   PMID 25704011, PMID 30590907, PMID 17981125
   IP were performed in wild-type CHO cells. Endogenous Sig-1Rs co-immunoprecipitated BiP (=HSPA5=GRP78), and conversely BiP co-immunoprecipitated endogenous Sig-1Rs. Importantly, efficient coIP of these endogenous proteins requires using lysates from MAM in which both Sig-1Rs and BiP are enriched. No other ER chaperones, including GRP94, calnexin, calreticulin, PDI, ERp57, and cyclophilin B could be detected in immunoprecipitants of endogenous Sig-1Rs, indicating a highly specific interaction between Sig-1Rs and BiP (PMID:17981125).The C-terminus of the sigma-1 receptor possesses a molecular cha
- VAPB:RMDN3_complex: level 1 if path_1_sa147 = 1 and path_1_sa146 = 1; otherwise 0
   inputs: VAPB (activates), RMDN3 (activates)
   PMID 28132811
   The integral ER protein vesicle-associated membrane protein-associated protein B (VAPB) was shown to bind to the outer mitochondrial membrane protein, protein tyrosine phosphatase interacting protein 51 (PTPIP51=RMDN3) (PMID: 28132811).
- Ternary_space_Complex_complex: level 1 if path_0_csa7 = 1 and path_0_sa102 = 1 and path_0_csa34 = 1; otherwise 0
   inputs: EIF2:GDP:Met-tRNA_complex (activates), GTP_simple_molecule_Cytoplasm (path_0_sa102) (activates), EIF2B_complex (activates)
   PMID 23850759
- PACS2-ADAM17_space_interaction_complex: level 1 if path_1_sa175 = 1 and path_1_sa174 = 1; otherwise 0
   inputs: PACS2_early_space_endosome (activates), ADAM17_early_space_endosome (activates)
   PMID 26108729
   PACS-2 co-localizes with ADAM17 on early endosomes (PMID:26108729).
- FIS1:BCAP31_complex: level 1 if path_1_sa156 = 1 and path_1_sa158 = 1; otherwise 0
   inputs: BCAP31 (activates), FIS1 (activates)
   PMID 21183955
   Fis1 and Bap31 interact. The Fis1-Bap31 complex (ARCosome) that spans the mitochondria-ER interface serves as a platform to activate the initiator procaspase-8, and thereby bridges two critical organelles for apoptosis signalling (PMID:21183955)
- MFN2:MFN2_complex: level 1 if path_1_sa98 = 1 and path_1_sa153 = 1; otherwise 0
   inputs: MFN2_Endoplasmic_Reticulum (activates), MFN2_mitochondrion_outer_space_membrane (activates)
   PMID 29491369, PMID 19052620
   MFN2 regulates shape of the ER and tethers it to mitochondria, by engaging in homo- and hetero-complexes comprising MFN2 at the ER and MFN2 or MFN1 on mitochondria. Ablation or silencing of mitofusin 2 in mouse embryonic fibroblasts and HeLa cells disrupts ER morphology and loosens ER–mitochondria interactions, thereby reducing the efficiency of mitochondrial Ca2+ uptake in response to stimuli that generate inositol-1,4,5-trisphosphate(PMID:19052620). MFN2, a dynamin-related GTPase identified at the ER surface, contributes to ER and mitochondria tethering either by homologous interaction betwe
- ERN1:BBC3_complex: level 1 if path_0_sa617 = 1 and path_0_sa476 = 1 and path_0_sa633 = 0; otherwise 0
   inputs: ERN1_Endoplasmic_Reticulum (path_0_sa617) (activates), BBC3 (activates), Persistant_space_ER_space_Stress_phenotype_Cytoplasm (inhibits)
   PMID 17991856, PMID 23430059
- EIF2:GDP_complex: level 1 if path_0_sa88 = 1 and path_0_csa31 = 1 and path_0_sa90 = 1; otherwise 0
   inputs: EIF2S2 (activates), EIF2S3:GDP_complex (activates), EIF2S1 (activates)
   PMID 23850759, PMID 12667446, PMID 12601012
- MFN1:MFN2_complex: level 1 if path_1_sa98 = 1 and path_1_sa99 = 1; otherwise 0
   inputs: MFN2_Endoplasmic_Reticulum (activates), MFN1 (activates)
   PMID 19052620, PMID 29491369, PMID 30590907
   MFN2, a dynamin-related GTPase identified at the ER surface, contributes to ER and mitochondria tethering either by homologous interaction between ER-associated MFN2 and mitochondrial MFN2 or by heterologous interaction with mitofusin 1 (MFN1), a homolog protein only located at the outer mitochondrial membrane.(PMID:29491369)
- MCU:MICU1:MICU2:SMDT1_complex: level 1 if path_1_sa34 = 1 and path_1_sa35 = 1 or path_1_sa33 = 1 and path_1_sa32 = 1; otherwise 0
   inputs: MCU (activates), SMDT1 (activates), MCU2 (activates), MCU1 (activates)
   PMID 24231807, PMID 24231807
- ERN1:BCL2L11_complex: level 1 if path_0_sa617 = 1 and path_0_sa475 = 1 and path_0_sa633 = 0; otherwise 0
   inputs: ERN1_Endoplasmic_Reticulum (path_0_sa617) (activates), BCL2L11_Endoplasmic_Reticulum (activates), Persistant_space_ER_space_Stress_phenotype_Cytoplasm (inhibits)
   PMID 23850759, PMID 26587781, PMID 23430059
- CAPN1:Ca2+_complex: level 1 if path_0_sa602 = 1 and path_0_sa164 = 1 and path_0_sa259 = 1; otherwise 0
   inputs: CAPN1 (activates), Ca2+_ion_Cytoplasm (activates), high_space_Ca2+space_cytosolic_space_concentration_phenotype (activates)
   PMID 19931333
- EIF2AK3:EIF2AK3_complex: level 1 if (path_0_sa5 = 1 or path_0_sa231 = 1) and path_0_sa2 = 1; otherwise 0
   inputs: EIF2AK3 (activates), Unfolded_space_protein_Endoplasmic_Reticulum (path_0_sa5) (activates), Persistant_space_ER_space_Stress_phenotype_Endoplasmic_Reticulum (activates)
   PMID 17991856
- Mitochondrial_space_calcium_space_uniporter_space_complex_complex: level 1 if path_1_csa16 = 1; otherwise 0
   inputs: MCU:MICU1:MICU2:SMDT1_complex (activates)
   PMID 24231807
   MICU1, MICU2, MCUb and EMRE were detected by protein immunoblotting after immunoprecipitation of MCU-FLAG from HEK-293T and HeLa cells.(PMID:24231807).
- ACE2:Spike_complex: level 1 if path_1_sa145 = 1; otherwise 0
   inputs: ACE2 (activates)
   PMID 32075877, PMID 32225175
   The crystal structure of the receptor-binding domain (RBD) of the spike protein of SARS-CoV-2 in complex with ACE2 was determined (PMID:32225175). Biophysical and structural evidence are provided that the 2019-nCoV S protein binds angiotensin-converting enzyme 2 (ACE2) with higher affinity than does severe acute respiratory syndrome (SARS)-CoV S (PMID:32075877).
- ACE2-SARS-CoV interaction_complex: level 1 if path_1_sa178 = 1; otherwise 0
   inputs: ACE2,_space_membrane-bound (activates)
   PMID 19411314, PMID 15983030
   ACE2 must be cell attached to function as a SARS-CoV receptor. Soluble ACE2 was enzymatically active and partially inhibited virus entry into target cells via sACE2 competition for S protein binding. The SARS CoV spike receptor-binding domain is bound to ACE2 (PMID:19411314). A soluble form of ACE2, lacking its cytosolic and transmembrane domains, has been shown to block binding of the SARS-CoV spike protein to its receptor (PMID: 15983030).
- PPP1R15A_rna: level 1 if (path_0_sa104 = 1 or path_0_sa69 = 1) and path_0_sa109 = 1; otherwise 0
   inputs: PPP1R15A_gene (activates), ATF4 (activates), DDIT3_Cytoplasm (path_0_sa69) (activates)
   PMID 23850759, PMID 26584763
- release_space_of_space_ER_space_Ca2+_phenotype: level 1 if path_0_sa127 = 1; otherwise 0
   inputs: BAX_phosphorylated (activates)
   PMID 23850759, PMID 23430059
- ATF6_Golgi (path_0_sa57): level 1 if path_0_sa3 = 1 and path_0_sa58 = 1 and path_0_sa15 = 0; otherwise 0
   inputs: ATF6_Endoplasmic_Reticulum (activates), ER_space_Stress_phenotype (activates), retrograde_space_transport_space_from_space_ER_space_to_space_cytosol_phenotype (inhibits)
   PMID 17991856, PMID 26587781, PMID 18360008
- DDIT3_phosphorylated_Cytoplasm (path_0_sa630): level 1 if path_0_sa629 = 1 and path_0_sa43 = 1; otherwise 0
   inputs: DDIT3_Cytoplasm (path_0_sa629) (activates), MAPK14_phosphorylated_Cytoplasm (path_0_sa43) (activates)
   PMID 26137585, PMID 23850759, PMID 23430059
- endoplasmic_space_reticulum_space_organization_phenotype: level 1 if path_1_sa98 = 1; otherwise 0
   inputs: MFN2_Endoplasmic_Reticulum (activates)
   PMID 19052620
   MFN2 regulates shape of the ER and tethers it to mitochondria, by engaging in homo- and hetero-complexes comprising MFN2 at the ER and MFN2 or MFN1 on mitochondria (PMID:19052620).
- HSPA5_Endoplasmic_Reticulum (path_0_sa4): level 1 if path_0_csa1 = 1 and path_0_sa618 = 1; otherwise 0
   inputs: ATF6:HSPA5_complex (activates), Unfolded_space_protein_Endoplasmic_Reticulum (path_0_sa618) (activates)
   PMID 23850759, PMID 17090218
- ITPR_Endoplasmic_Reticulum (path_0_sa583): level 1 if (path_0_sa487 = 1 or path_0_sa625 = 1) and path_0_sa582 = 1; otherwise 0
   inputs: ITPR_Endoplasmic_Reticulum (path_0_sa582) (activates), TMBIM6 (activates), ERO1A_Endoplasmic_Reticulum (path_0_sa625) (activates)
   PMID 23850759, PMID 23430059
- GTP_simple_molecule_Cytoplasm (path_0_sa95): level 1 if path_0_csa8 = 1 and path_0_sa103 = 1; otherwise 0
   inputs: Ternary_space_Complex_complex (activates), GDP_simple_molecule_Cytoplasm (path_0_sa103) (activates)
   PMID 23850759
- DDIT3_phosphorylated_Cytoplasm (path_0_sa46): level 1 if path_0_sa69 = 1 and path_0_sa620 = 1; otherwise 0
   inputs: DDIT3_Cytoplasm (path_0_sa69) (activates), MAPK14_phosphorylated_Cytoplasm (path_0_sa620) (activates)
   PMID 26137585, PMID 23850759, PMID 23430059
- HSPA5_Endoplasmic_Reticulum (path_1_sa87): level 1 if (path_1_sa69 = 1 or path_1_sa60 = 1) and path_1_csa13 = 1 or path_1_sa149 = 1 and path_1_sa69 = 1 and path_1_sa145 = 0; otherwise 0
   inputs: SIGMAR1:HSPA5_complex (activates), ER_space_stress_phenotype (activates), Ca2+space_ER_space_depletion_phenotype (activates), HSPA5_rna (activates), ACE2 (inhibits)
   PMID 30590907, PMID 25704011, PMID 17981125, PMID 31775868, PMID 22511781
   Under continuous ER Ca2+ depletion, Sig-1R was triggered to dissociate from BiP to bind IP3R3 (=ITPR3) and redistribute from MAM to the entire ER network (PMID:17981125). When ER is under stress or when ER Ca2+ is depleted, SigR1 switches its interacting partner from BiP (=HSPA5=GRP78) to IP3R (=ITPR3). This process protects IP3R from degradation, resulting in restoration of Ca2+ transfer from the ER to mitochondria.(PMID:30590907) The protein levels of GRP78 (=HSPA5), eIF2alpha, ATF4, and CHOP were all significantly up-regulated in the skeletal muscle of the ACE2 KO mice (PMID:31775868). Time